Text mining of the figure suggests these Homo sapiens genes: MST1, LATS2, LATS1
Text mining of the figure suggests these Mus musculus genes: Mst1, Lats2, Lats1

Caption: The Hippo Pathway (Created in BioRender. Popa, E. (2025) https://BioRender.com/ahfj5v4 (accessed on 16 October 2025))
Paper: Molecular Pathogenesis of Arrhythmogenic Cardiomyopathy: Mechanisms and Therapeutic Perspectives. Eliza Popa, et al. Biomolecules. 2025 Nov;15(11). PMC12650292, F2
Pathway figure: Hippo Pathway (Created in BioRender
